MNXR197372: 2-hydroxy-6-oxo-(2'-aminophenyl)-hexa-2,4-dienoate benzoylhydrolase

Reaction: (2E)-2-hydroxypenta-2,4-dienoate + anthranilate + H(+) = 2-Hydroxy-6-oxo-(2'-aminophenyl)-hexa-2,4-dienoate + H2O
Mass and charge balanced.
Compounds:
- (2E)-2-hydroxypenta-2,4-dienoate (MNXM1107795; chebi:60886), C5H5O3, charge -1, SMILES C=C/C=C(/O)C(=O)[O-]
- anthranilate (MNXM188; chebi:16567), C7H6NO2, charge -1, SMILES NC1=C(C(=O)[O-])C=CC=C1
- H(+) (MNXM1; mnx:PROTON), H, charge 1, SMILES [H+]
- 2-Hydroxy-6-oxo-(2'-aminophenyl)-hexa-2,4-dienoate (MNXM1369206; seedM:cpd05041), C12H10NO4, charge -1, SMILES NC1=CC=CC=C1C(=O)CC=CC(=O)C(=O)[O-]
- H2O (WATER; mnx:WATER), H2O, charge 0, SMILES [H]O[H]
EC numbers: 3.7.1.-; 3.7.1.13 (2-hydroxy-6-oxo-6-(2-aminophenyl)hexa-2,4-dienoate hydrolase)

The same reaction in each source database:
- ModelSEED rxn03666 (2-hydroxy-6-oxo-(2'-aminophenyl)-hexa-2,4-dienoate benzoylhydrolase; (2E,4E)-6-(2-aminophenyl)-2-hydroxy-6-oxohexa-2,4-dienoate acylhydrolase; 2-Hydroxy-6-oxo-(2'-aminophenyl)-hexa-2,4-dienoate benzoylhydrolase; 2-hydroxy-6-oxo-6-(2-aminophenyl)hexa-2,4-dienoate hydrolase; CarC; R05365): H2O + 2-Hydroxy-6-oxo-(2'-aminophenyl)-hexa-2,4-dienoate = H+ + Anthranilate + Oxopent-4-enoate
